Diosgenin 3-O-beta-D-glucopyranoside (cpd31290) in ModelSEED biochemistry

formula C33H52O8, charge 0, mass 576.3662; SMILES C[C@@H]1CC[C@@]2(OC1)O[C@H]1C[C@H]3[C@@H]4CC=C5C[C@@H](O[C@@H]6O[C@H](CO)[C@@H](O)[C@H](O)[C@H]6O)CC[C@]5(C)[C@H]4CC[C@]3(C)[C@H]1[C@@H]2C; InChIKey WXMARHKAXWRNDM-GAMIEDRGSA-N

Synonyms: (25R)-3beta-(beta-D-Glucopyranosyloxy)spirost-5-ene; (25R)-spirost-5-en-3beta-ol 3-O-beta-D-glucopyranoside; (25R)-spirost-5-en-3beta-yl beta-D-glucopyranoside; (3beta,25R)-Spirost-5-en-3-ol 3-O-beta-D-glucopyranoside; (3beta,25R)-spirost-5-en-3-yl beta-D-glucopyranoside; 3-O-(Glcbeta)-(25R)-spirost-5en-3beta-ol; Diosgenin glucoside; collettiside I

KEGG C20709; ChEBI 74020

Formed in:
- 2 H2O + Dioscin => 2 L-Rhamnose + Diosgenin 3-O-beta-D-glucopyranoside (rxn40340, EC 3.2.1.190)
- UDP-glucose + Diosgenin <=> UDP + H+ + Diosgenin 3-O-beta-D-glucopyranoside (rxn55145)